Biosynthetic pathway of carotenoids in C. zofingiensis
Defining the biosynthesis of ketocarotenoids in Chromochloris zofingiensis. Ying Ye, et al. Plant Divers. 2020 Feb;42(1):61-66. PMC7046508, F4

The biosynthetic pathway of carotenoids in C. zofingiensis. IPP, isoprenoid isopentenyl diphosphate; DMAPP, dimethylallyl diphosphate; GGPPS, Geranylgeranyl pyrophosphate synthase; GGPS, geranylgeranyl diphosphate synthase; GGPP, geranylgeranyl diphosphate; PSY, phytoene synthase; PDS, phytoene desaturase; LYCb, lycopene beta-cyclase; LYCe, lycopene ε-cyclase; CHYb, β-carotenoid hydroxylase; BKT1, β-carotene ketolase 1; P450, cytochrome ε-hydroxylase.

Candidate Homo sapiens genes, from OCR of the figure and alias matching: SLC26A4
